A compound

[Properties]
* Formula: C18H14O5
* Exact mass: 310.0841
* Mol weight: 310.30

[Classification]
* Lipids > PK  Polyketides > PK13 Aromatic polyketides > PK1306 Dibenzofurans, griseofulvins, dibenzopyrans and xanthones
* Phytochemical compounds > Polyketides > Pyrones > Xanthenes

The compound described above: 6-Deoxyjacareubin
KEGG compound C10059

[Cross-references]
* CAS: 16265-56-8
* PubChem: 12245
* ChEBI: 2183
* KNApSAcK: C00002947
* J-GLOBAL: J167.440D
